# ARHGEF1 (Rho guanine nucleotide exchange factor 1)

Organism: Homo sapiens
Source: PhosphoSitePlus regulatory sites

Modified sites with a known effect (2):
- S240 phosphorylation: TKSGDKKsGRNFFRK | function: activity, induced | process: transcription, induced; signaling pathway regulation | note: regulates RhoA activation and signaling | PMID 32881857
- Y738 phosphorylation: WDQEAQIyELVAQTV | domain PH_16 | function: activity, induced | PMID 20098430

Protein type: GEF; GEF, Rac/Rho; Motility/polarity/chemotaxis
UniProt: Q92888
